EC 1.5.1.3: dihydrofolate reductase (BRENDA) (part 26 of 34)
Reaction: 5,6,7,8-tetrahydrofolate + NADP+ = 7,8-dihydrofolate + NADPH + H+

Variants (continued):
- S108F (combinatorial mutagenesis, no detectable activity on refolding from inclusion bodies); Plasmodium falciparum [Sirawaraporn 1997]
- S108G (combinatorial mutagenesis); Plasmodium falciparum [Sirawaraporn 1997]
- S108H (combinatorial mutagenesis, no detectable activity on refolding from inclusion bodies); Plasmodium falciparum [Sirawaraporn 1997]
- S108I (combinatorial mutagenesis, no detectable activity on refolding from inclusion bodies); Plasmodium falciparum [Sirawaraporn 1997]
- S108L (combinatorial mutagenesis, reduced activity); Plasmodium falciparum [Sirawaraporn 1997]
- S108M (combinatorial mutagenesis, reduced activity); Plasmodium falciparum [Sirawaraporn 1997]
- S108N (combinatorial mutagenesis, conferred resistance to pyrimethamine and cycloguanil); Plasmodium falciparum [Sirawaraporn 1997]
- S108N (point mutation of the active site residue leads to a widespread resistance of the parasite to the drugs cycloguanil and pyrimethamine); Plasmodium falciparum [Adane 2009, Adane 2008]
- S108N/C59R (natural mutants isolated in a study on the association between the clinical and parasitological response to sulfadoxinepyrimethamine and allelic combinations of dihydrofolate reductase and dihydropteroate synthase genes); Plasmodium falciparum [Tahar 2007]
- S108N/N51I (natural mutants isolated in a study on the association between the clinical and parasitological response to sulfadoxinepyrimethamine and allelic combinations of dihydrofolate reductase and dihydropteroate synthase genes); Plasmodium falciparum [Tahar 2007]
- S108P (combinatorial mutagenesis, no detectable activity on refolding from inclusion bodies); Plasmodium falciparum [Sirawaraporn 1997]
- S108Q (combinatorial mutagenesis, reduced activity, conferred resistance to pyrimethamine and cycloguanil); Plasmodium falciparum [Sirawaraporn 1997]
- S108R (combinatorial mutagenesis, no detectable activity on refolding from inclusion bodies); Plasmodium falciparum [Sirawaraporn 1997]
- S108T (combinatorial mutagenesis, reduced activity); Plasmodium falciparum [Sirawaraporn 1997]
- S108T (point mutation of the active site residue leads to a widespread resistance of the parasite to the drugs cycloguanil and pyrimethamine); Plasmodium falciparum [Adane 2009, Adane 2008]
- S108V (combinatorial mutagenesis, reduced activity); Plasmodium falciparum [Sirawaraporn 1997]
- S108W (combinatorial mutagenesis, no detectable activity on refolding from inclusion bodies); Plasmodium falciparum [Sirawaraporn 1997]
- S108Y (combinatorial mutagenesis, no detectable activity on refolding from inclusion bodies); Plasmodium falciparum [Sirawaraporn 1997]
- S37K (site-directed mutagenesis); Pneumocystis jirovecii [Cody 2013]
- S37K/S69F (site-directed mutagenesis); Pneumocystis jirovecii [Cody 2013]
- S37K/S69N (site-directed mutagenesis); Pneumocystis jirovecii [Cody 2013]
- S37Q/S69F (site-directed mutagenesis); Pneumocystis jirovecii [Cody 2013]
- S37Q/S69N (site-directed mutagenesis); Pneumocystis jirovecii [Cody 2013]
- S58R/S117N (double mutant with naturally occurring point mutations, antifolate drug resistant); Plasmodium vivax [Tahar 2001]
- S58R/S117N (pyrimethamine-resistant mutant); Plasmodium vivax [Kongsaeree 2005]
- S73Q (site-directed mutagenesis); Pneumocystis jirovecii [Cody 2013]
- T86N (the mutant shows reduced catalytic efficiency compared to the wild type enzyme); Trypanosoma brucei [Vanichtanankul 2011]
- T86S (the mutant shows reduced catalytic efficiency compared to the wild type enzyme); Trypanosoma brucei [Vanichtanankul 2011]
- V115A (mutant resistant to methotrexate, 600-fold increase in Ki value compared with wild-type); Homo sapiens [Fossati 2008]
- V115C (mutant resistant to methotrexate, 600-fold increase in Ki value compared with wild-type); Homo sapiens [Fossati 2008]
- V11D (the single amino acid replacement is sufficient to favor the monomeric form of the enzyme in the presence of the nondenaturing zwitterionic detergent 3-[(3-cholamidopropyl)dimethylammonio]-1-propanesulfonate. The free energy of stabilization of monomeric mutant enzyme V11D is 15 kJ/mol lower than that of the wild-type dimer. Both the steady-state turnover numbers and rates of hydride transfer are reduced in V11D); Thermotoga maritima [Loveridge 2009]
- V126E (mutant enzyme remains as a dimer, steady-state turnover numbers and rates of hydride transfer are reduced); Thermotoga maritima [Loveridge 2009]
- V76A (98.7% of wild-type activity); Mycobacterium avium [Boeck 2007]
- V77A/I130M/I138V (site-directed mutagenesis); Bacillus anthracis [Beierlein 2008]
- W296A (site-directed mutagenesis, reduces the DHFR catalytic efficiency by 100fold); Toxoplasma gondii [Sharma 2013]
- W48Y (3% of wild-type activity); Plasmodium falciparum [Kamchonwongpaisan 2007]
- W48Y/N188Y (28.9% of wild-type activity); Plasmodium falciparum [Kamchonwongpaisan 2007]
- Y100F (site-directed mutagenesis, the mutant shows a 14fold reduced rate for the NADPH-dependent reduction of 7,8-dihydrofolate at pH 7.0 in water compared to wild-type); Escherichia coli [Liu 2014]
- Y100F/D27S (site-directed mutagenesis, the mutant shows an over 100000fold reduced rate for the NADPH-dependent reduction of 7,8-dihydrofolate at pH 7.0 in water compared to wild-type); Escherichia coli [Liu 2014]
- Y102F (the mutant shows reduced catalytic efficiency compared to the wild type enzyme. The affinities of the antifolates increase up to 60fold with this mutant); Bacillus anthracis [Beierlein 2010]
- Y35G/F37L (kinetic properties similar to wild-type, increase in solubility); Plasmodium falciparum [Japrung 2005]
- Y35L/F37R (kinetic properties similar to wild-type, increase in solubility); Plasmodium falciparum [Japrung 2005]
- Y35L/F37T (kinetic properties similar to wild-type, increase in solubility); Plasmodium falciparum [Japrung 2005]
- Y35Q/F37R (kinetic properties similar to wild-type, increase in solubility); Plasmodium falciparum [Japrung 2005]
- Y69L (compared to wild-type, low kcat/Km (DHF) values. Mutant allows growth in presence of sorbitol up to 0.81 osmol conditions); Escherichia coli [Chopra 2008]
- Y98F/A43G (inhibitor trimethoprim shows loss potency and NADPH synergy on binding S1 mutant DHFR. Mutation of residues Y98F/A43G in S1 mutant restores trimethoprim sensitivity and NADPH synergy); Staphylococcus aureus [Heaslet 2009]

Subunits:
- ? * 18500, SDS-PAGE, isozyme I and II; Escherichia coli [Baccanari 1977]
- ? * 22000, SDS-PAGE; Glycine max [Ratnam 1987]
- ? * 23000-24000, SDS-PAGE; Burkholderia cepacia [Burns 1989]
- a major band at 35000 Da and minor bands at 35000 Da and 42000 Da detected on SDS-PAGE; Plasmodium falciparum [Chitnumsub 2004]
- bifunctional, homodimers with DHFR and TS domains for each monomer; Crithidia fasciculata, Leishmania tropica [Cella 1993]
- dihydrofolate reductase is a substrate of ubiquitin ligase MDM2. MDM2 binds directly to dihydrofolate reductase and catalyzes its monoubiquitination. It reduces dihydrofolate reductase activity in a p53-independent manner, but has no effect on the steady-state level of expression. The ability of MDM2 to inhibit dihydrofolate reductase deoends on an active MDM2 RING-finger domain; Homo sapiens [Maguire 2008]
- enzyme complex with dihydrofolate reductase activity, thymidylate synthase activity and three other polypeptides of unknown function, 286000 MW complex, 45000 MW dihydrofolate reductase subunit and 4 other polypeptide chains: 95000, 70000, 50000, 26000; Daucus carota [Toth 1987]
- overview; Bacteria, protozoa, Tequatrovirus T4, Tetradesmus obliquus, Glycine max, Daucus carota [Kraut 1987, Freisheim 1984, Cella 1993]
- polymer, SDS-PAGE; Glycine max [Reddy 1976]
- the DHFR enzyme structure exhibits the canonical DHFR fold; Schistosoma mansoni [Serrao 2017]
- the bifunctional folate and pyrimidine-metabolising enzyme dihydrofolate reductase-thymidylate synthase dihydrofolate reductase-thymidylate synthase is expressed from a single gene as a homodimer comprising of an N-terminal DHFR domain fused via a linker peptide to a TS domain at the C-terminus; Trypanosoma brucei [Gibson 2016]
- three-dimensional structures of Toxoplasma gondii enzyme TS-DHFR at 3.7 A and of a loop truncated TS-DHFR enzyme, removing several flexible surface loops in the DHFR domain, improving resolution to 2.2 A. The TS-DHFR homodimer includes a junctional region containing a linked crossover helix between the DHFR domains of the two adjacent monomers, a long linker connecting the TS and DHFR domains, and a DHFR domain that is positively charged, importance of this region not only in DHFR catalysis but also in modulating the distal TS activity suggests a role for TS-DHFR interdomain interactions. The interactions between the TS and the DHFR domains within the same monomer are comprised of both electrostatic and hydrophobic interactions that are predominately hydrophobic, these include hydrophobic contacts between F231, F319, and M297 as well as P242, I573, and V596; Toxoplasma gondii [Sharma 2013]
- x * 21000, SDS-PAGE; Mus musculus, Rattus norvegicus [Hughes 2015]
- x * 21000, calculated from amino acid sequence; Bombyx mori [Wang 2012]
- x * 22000, SDS-PAGE; Escherichia coli [Sah 2018]
- x * 22000, SDS-PAGE of native enzyme. x * 42000, SDS-PAGE of enzyme modified by small ubiquitin-like modifier 1; Homo sapiens [Anderson 2007]
- x * 22000, recombinant His6-tagged enzyme, SDS-PAGE, x * 22086, sequence calculation, His-tagged enzyme; Brugia malayi [Perez-Abraham 2016]
- x * 25000, SDS-PAGE; Bombyx mori [Wang 2012]
- x * 57000, recombinant detagged enzyme, SDS-PAGE; Babesia gibsoni [Aboge 2008]
- x * 58000, recombinant bifunctional enzyme DHFR-TS, SDS-PAGE; Trypanosoma cruzi, Leishmania braziliensis, Leishmania panamensis [Osorio 2013]
- x + 18855, wild-type, x * 20157, His-tagged enzyme, mass spectrometry; Halalkalibacterium halodurans [Redecke 2007]
- dimer; Escherichia coli, Bacteria, Tetradesmus obliquus, Crithidia fasciculata, Leishmania tropica [Kraut 1987, Freisheim 1984, Cella 1993]
- dimer (2 * 19000, SDS-PAGE); Thermotoga maritima [Maglia 2003]
- dimer (2 * 19000, recombinant enzyme, SDS-PAGE, mass spectroscopy); Thermotoga maritima [Wilquet 1998]
- dimer (2 * 50000, thymidylate synthase and dihydrofolate reductase cannot be dissociated from each other, SDS-PAGE); Tetradesmus obliquus [Bachmann 1987]
- dimer (2 * 56400, methotrexate-resistant, each subunit is a bifunctional thymidylate synthase-dihydrofolate reductase, SDS-PAGE); Leishmania tropica [Meek 1985]
- dimer (2 * 56700, bifunctional enzyme: thymidylate synthase-dihydrofolate reductase, SDS-PAGE); Crithidia fasciculata [Freisheim 1984, Ferone 1980]
- dimer (2 * 58000, isoform IIa, SDS-PAGE); Crithidia fasciculata [Iwai 1981]
- dimer (2 * 66000, SDS-PAGE); Plasmodium knowlesi [Ittarat 2018]
- dimer (isozymes type I); Bacteria [Kraut 1987]
- homodimer; Thermotoga maritima, Trypanosoma cruzi [Loveridge 2009, Guo 2013, Dams 2000, Labine 2020]
- homotetramer; Escherichia coli [Kamath 2010]
- monomer; Gallus gallus, Mus musculus, Escherichia coli, Lacticaseibacillus casei, Tequatrovirus T4, Bacteria, Rattus norvegicus, Homo sapiens [Kraut 1987, Freisheim 1984, Delves 1993, Wang 2016]
- monomer (1 * 14900, isozyme I, SDS-PAGE); Lacticaseibacillus casei [Gundersen 1972]
- monomer (1 * 16900, R-plasmid enzyme, PAGE under denaturating and nondenaturating conditions); Salmonella enterica subsp. enterica serovar Typhimurium [Joyner 1984]
- monomer (1 * 17000-22000); Drosophila melanogaster [Rancourt 1990]
- monomer (1 * 173000, both forms, SDS-PAGE); Neisseria gonorrhoeae [Baccanari 1984]
- monomer (1 * 17643, MALDI-TOF); Homo sapiens, Mycobacterium tuberculosis [White 2004]
- monomer (1 * 18000); Escherichia coli [Stojkovic 2012]
- monomer (1 * 18250, MB 1428, amino acid sequence); Escherichia coli [Freisheim 1984]
- monomer (1 * 18300, amino acid sequence); Lacticaseibacillus casei [Freisheim 1984]
- monomer (1 * 18694, electrospray mass spectrometry and calculated, 1 * 20000, SDS-PAGE); Geobacillus stearothermophilus [Kim 2005]
- monomer (1 * 18855, mass spectrometry, dynamic light scattering); Halalkalibacterium halodurans [Redecke 2007]
- monomer (1 * 19000, SDS-PAGE); Thermotoga maritima [Maglia 2003]
- monomer (1 * 19600, isoenzyme II, amino acid sequence); Enterococcus faecium [Freisheim 1984]
- monomer (1 * 20000, SDS-PAGE); Lactobacillus leichmannii [Rao 2000]
- monomer (1 * 21300, SDS-PAGE); Bos taurus [Kaufman 1976]
- monomer (1 * 21450, amino acid sequence); Bos taurus, Sus scrofa [Freisheim 1984]
- monomer (1 * 21460, methotrexate resistant L1210 (R) cells, amino acid sequence); Mus musculus [Freisheim 1984]
- monomer (1 * 21500, SDS-PAGE); Rattus norvegicus [Johnson 1982]
- monomer (1 * 21650, amino acid sequence); Gallus gallus [Freisheim 1984]
- monomer (1 * 22000, recombinant enzyme, SDS-PAGE, 1 * 21089, sequence calculation); Schistosoma mansoni [Serrao 2017]
- monomer (1 * 22500, SDS-PAGE); Escherichia coli, Sus scrofa [Erickson 1973, Smith 1979b]
- monomer (1 * 24000, recombinant enzyme, SDS-PAGE); Pneumocystis carinii [Delves 1993]
- monomer (1 * 25000, recombinant from Escherichia coli, SDS-PAGE); Candida albicans [Baccanari 1989]
- monomer (1 * 29000, SDS-PAGE); Tequatrovirus T4 [Erickson 1973]
- monomer (1 * 39000, SDS-PAGE); Saccharomyces cerevisiae [Nagelschmidt 1972]
- monomer (isozymes type III); Bacteria [Kraut 1987]
- monomer (preparation of a dimeric variant (Xet-3) of dihydrofolate reductase from Escherichia coli by introducing residues located at the Thermotoga maritima dihydrofolate reductase dimer interface); Escherichia coli [Guo 2013]
- tetramer (4 * 8500-9000, R-plasmid-coded type II reductase); Escherichia coli [Kraut 1987, Freisheim 1984, Smith 1979a]

Molecular weight:
- increase in MW due to association of enzyme molecules in mutant strains: MW 60000; Streptococcus pneumoniae [Sirotnak 1970]
- overview; Gallus gallus, Mammalia, Mus musculus, Sus scrofa, Bos taurus, Cricetulus sp., Salmonella enterica subsp. enterica serovar Typhimurium, Tetradesmus obliquus, Glycine max, Crithidia fasciculata, Daucus carota, Leishmania tropica [Huennekens 1976, Joyner 1984, Cella 1993]
- 100000 Da (thymidylate synthase and dihydrofolate reductase cannot be dissociated from each other, sucrose density gradient centrifugation); Tetradesmus obliquus [Bachmann 1987]
- 107000 Da (bifunctional enzyme: thymidylate synthase-dihydrofolate reductase); Crithidia fasciculata [Freisheim 1984, Ferone 1980]
- 107000 Da (gel filtration); Crithidia fasciculata [Ferone 1980]
- 110000 Da (gel filtration); Crithidia fasciculata [Oe 1983]
- 110000 Da (isoform IIa, gel filtration); Crithidia fasciculata [Iwai 1981]
- 110000 Da (methotrexate resistant, bifunctional, glycerol density gradient centrifugation); Leishmania tropica [Meek 1985]
- 140000 Da (gel filtration); Glycine max [Reddy 1976]
- 147000 Da (gel filtration); Plasmodium knowlesi [Ittarat 2018]
- 14900 Da (gel filtration, ultracentrifugation, isoenzyme I); Lacticaseibacillus casei [Gundersen 1972]
- 15000 Da (SDS-PAGE); Mycolicibacterium phlei [Al-Rubeai 1986]
- 15000 Da (gel filtration); Geobacillus stearothermophilus [Kim 2005]
- 16700 Da (PAGE under denaturating and nondenaturating conditions); Salmonella enterica subsp. enterica serovar Typhimurium [Joyner 1984]
- 16900 Da (1 * 16900, R-plasmid enzyme, PAGE under denaturating and nondenaturating conditions); Salmonella enterica subsp. enterica serovar Typhimurium [Joyner 1984]
- 17000 Da (gel filtration); Drosophila melanogaster [Rancourt 1990]
- 17300-18300 Da (both forms, nondenaturing PAGE); Neisseria gonorrhoeae [Baccanari 1984]
- 17300-18300 Da (methotrexate-resistant mutant, equilibrium sedimentation); Escherichia coli [Poe 1972]
- 17300-18300 Da (trimethoprim-resistant); Escherichia coli [Poe 1979]
- 17300-18300 Da (trimethoprim-resistant, amino acid composition, sedimentation velocity); Escherichia coli [Baccanari 1975]
- 173000 Da (1 * 173000, both forms, SDS-PAGE); Neisseria gonorrhoeae [Baccanari 1984]
- 17643 Da (1 * 17643, MALDI-TOF); Homo sapiens, Mycobacterium tuberculosis [White 2004]
- 17900 Da (gel filtration); Lacticaseibacillus casei [Dann 1976]
- 18000 Da (1 * 18000); Escherichia coli [Stojkovic 2012]
- 18000 Da (L1210 lymphoma cells, gel filtration); Mus musculus [Gauldie 1972]
- 18000 Da (SDS-PAGE); Neisseria gonorrhoeae [Baccanari 1984]
- 18000 Da (gel filtration); Escherichia coli [Shaw 1999]
- 18250 Da (MB 1428, amino acid sequence); Escherichia coli [Freisheim 1984]
- 18290 Da (mass spectrometry); Moritella profunda [Xu 2003]
- 18300 Da (amino acid sequence); Lacticaseibacillus casei [Freisheim 1984]
- 18500 Da (? * 18500, SDS-PAGE, isozyme I and II); Escherichia coli [Baccanari 1977]
- 18694 Da (1 * 18694, electrospray mass spectrometry and calculated, 1 * 20000, SDS-PAGE); Geobacillus stearothermophilus [Kim 2005]
- 18855 Da (1 * 18855, mass spectrometry, dynamic light scattering); Halalkalibacterium halodurans [Redecke 2007]
- 19000 Da (1 * 19000, SDS-PAGE); Thermotoga maritima [Maglia 2003]
- 19000 Da (2 * 19000, SDS-PAGE); Thermotoga maritima [Maglia 2003]
- 19000 Da (2 * 19000, recombinant enzyme, SDS-PAGE, mass spectroscopy); Thermotoga maritima [Wilquet 1998]
- 19000 Da (gel filtration); Homo sapiens, Mycobacterium tuberculosis, Moritella profunda [White 2004, Xu 2003]
- 19000-21000 Da (DNA-sequence dtermination and SDS-PAGE); Heliothis virescens [Walker 2000]
- 19600 Da (isoenzyme II, amino acid sequence); Enterococcus faecium [Freisheim 1984]
- 20000 Da (1 * 18694, electrospray mass spectrometry and calculated, 1 * 20000, SDS-PAGE); Geobacillus stearothermophilus [Kim 2005]
- 20000 Da (gel filtration); Lactobacillus leichmannii [Rao 2000]
- 20000 Da (sedimentation equilibrium analysis and gel filtration); Enterococcus faecium [D'Souza 1972]
- 20000 Da (velocity sedimentation, mutant type); Enterococcus faecium [Nixon 1968]
- 20000 Da (wild-type strain, gel filtration); Streptococcus pneumoniae [Sirotnak 1970]
- 20000-22000 Da (human placenta, gel filtration); Homo sapiens [Jarabak 1971]
- 20157 Da (x + 18855, wild-type, x * 20157, His-tagged enzyme, mass spectrometry); Halalkalibacterium halodurans [Redecke 2007]
- 21000 Da (gel filtration); Mus musculus [Gupta 1977b]
- 21000 Da (x * 21000, calculated from amino acid sequence); Bombyx mori [Wang 2012]
- 21300 Da (1 * 21300, SDS-PAGE); Bos taurus [Kaufman 1976]
- 21450 Da (amino acid sequence); Bos taurus, Sus scrofa [Freisheim 1984]
- 21460 Da (methotrexate resistant L1210(R) cells, amino acid sequence); Mus musculus [Freisheim 1984]

References:
[Kraut 1987] Kraut, J.; Matthews, D.A. Dihydrofolate reductase (1987), Biol. Macromol. and Assem. (Junak, F. , McPherson, eds. ), 3, 1-71.
[Freisheim 1984] Freisheim, J.H.; Matthews, D.A. The comparative biochemistry of dihydrofolate reductase (1984), Folate Antagonists Ther. Agents (Sirotnak, F. M. , ed. ), 1, 69-131.
[Gauldie 1972] Gauldie, J.; Hillicoat, B.L. Purification of tetrahydrofolate dehydrogenase by affinity chromatography (1972), Biochim. Biophys. Acta, 268, 35-40.
[Huennekens 1976] Huennekens, F.M.; Vitols, K.S.; Whiteley, J.M.; Neef, V.G. Dihydrofolate reductase (1976), Methods Cancer Res., 13, 199-225.
[Gundersen 1972] Gundersen, L.E.; Dunlap, R.B.; Harding, N.G.L.; Freisheim, J.H.; Otting, F.; Huennekens, F.M. Dihydrofolate reductase from amethopterin-resistant Lactobacillus casei (1972), Biochemistry, 11, 1018-1023.
[Poe 1972] Poe, M.; Greenfield, N.J.; Hirshfield, J.M.; Williams, M.N.; Hoogsteen, K. Dihydrofolate reductase. Purification and characterization of the enzyme from an amethopterin-resistant mutant of Escherichia coli (1972), Biochemistry, 11, 1023-1030.
[Oe 1983] Oe, H.; Kohashi, M.; Iwai, K. The occurence and properties of pteridine reductase: dihydrofolate reductase in Crithidia fasciculata (1983), Agric. Biol. Chem., 47, 251-258.
[Ferone 1980] Ferone, R.; Roland, S. Dihydrofolate reductase: thymidylate synthase, a bifunctional polypeptide from Crithidia fasciculata (1980), Proc. Natl. Acad. Sci. USA, 77, 5802-5806.
[Iwai 1981] Iwai, K.; Kohashi, M.; Oe, H. Purification and properties of dihydrofolate reductase from Crithidia fasciculata (1981), Agric. Biol. Chem., 45, 113-120.
[Sirotnak 1970] Sirotnak, F.M.; Williams, W.A. A dissociable mutant form of diphydrofolate reductase from Diplococcus pneumoniae (1970), Arch. Biochem. Biophys., 136, 580-582.
[Nixon 1968] Nixon, P.F.; Blakley, R.J. Dihydrofolate reductase of Streptococcus faecium. II. Purification and some properties of two dihydrofolate reductases from the amethopterin-resistant mutant Streptococcus faecium var. durans strain A (1968), J. Biol. Chem., 243, 4722-4731.
[D'Souza 1972] D'Souza, L.; Warwick, P.E.; Freisheim, J.H. Purification and properties of dihydrofolate reductase from an amethopterin-resistant strain of Streptococcus faecium (1972), Biochemistry, 11, 1528-1534.
[Baccanari 1975] Baccanari, D.; Phillips, A.; Smith, S.; Sinski, D.; Burchall, J. Purification and properties of Escherichia coli dihydrofolate reductase (1975), Biochemistry, 14, 5267-5273.
[Baccanari 1977] Baccanari, D.P.; Averett, D.; Briggs, C.; Burchall, J. Escherichia coli dihydrofolate reductase: isolation and characterization of two isozymes (1977), Biochemistry, 16, 3566-3572.
[Poe 1979] Poe, M.; Breeze, A.S.; Wu, J.K.; Short, C.R.; Hoogsteen, K. Dihydrofolate reductase from trimethoprim-resistant Escherichia coli MB 3746 and MB 3747. Purification, amino acid composition, and some kinetic properties (1979), J. Biol. Chem., 254, 1799-1805.
[Erickson 1973] Erickson, J.S.; Mathews, C.K. Dihydrofolate reductases of Escherichia coli and bacteriophage Tr. A spectrofluorometric study (1973), Biochemistry, 12, 372-380.
[Dann 1976] Dann, J.G.; Ostler, G.; Bjur, R.A.; King, R.W.; Scudder, P.; Turner, P.C.; Roberts, G.C.K.; Burgen, A.S.V.; Harding, N.G.L. Large-scale purification and characterization of dihydrofolate reductase from a methotrexate-resistant strain of Lactobacillus casei (1976), Biochem. J., 157, 559-571.
[Joyner 1984] Joyner, S.S.; Fling, M.E.; Stone, D.; Baccanari, D.P. Characterization of an R-plasmid dihydrofolate reductase with a monomeric structure (1984), J. Biol. Chem., 259, 5851-5856.
[Ratnam 1987] Ratnam, S.; Delcamp, T.J.; Hynes, J.B.; Freisheim, J.H. Purification and characterization of dihydrofolate reductase from soybean seedlings (1987), Arch. Biochem. Biophys., 255, 279-289.
[Reddy 1976] Reddy, V.A.; Rao, N.A. Dihydrofolate reductase from soybean seedlings. Characterization of the enzyme purified by affinity chromatography (1976), Arch. Biochem. Biophys., 174, 675-683.
[Smith 1979a] Smith, S.L.; Stone, D.; Novak, P.; Baccanari, D.P.; Burchall, J.J. R plasmid dihydrofolate reductase with subunit structure (1979), J. Biol. Chem., 254, 6222-6225.
[Nagelschmidt 1972] Nagelschmidt, M.; Jaenicke, L. Dihydrofolate reductase from bakers yeast. Purification and properties (1972), Hoppe-Seyler's Z. Physiol. Chem., 353, 773-781.
[Baccanari 1989] Baccanari, D.P.; Tansik, R.L.; Joyner, S.S.; Fling, M.E.; Smith, P.L. Characterization of Candida albicans dihydrofolate reductase (1989), J. Biol. Chem., 264, 1100-1107.
[Burns 1989] Burns, J.L.; Lien, D.M.; Hedin, L.A. Isolation and characterization of dihydrofolate reductase from trimethoprim-susceptible and trimethoprim-resistant Pseudomonas cepacia (1989), Antimicrob. Agents Chemother., 33, 1247-1251.
[Rancourt 1990] Rancourt, S.L.; Walker, V.K. The purification of dihydrofolate reductase from Drosophila melanogaster (1990), Biochim. Biophys. Acta, 1039, 261-268.
[Baccanari 1984] Baccanari, D.P.; Tansik, R.L.; Paterson, S.J.; Stone, D. Characterization and amino acid sequence of Neisseria gonorrhoeae dihydrofolate reductase (1984), J. Biol. Chem., 259, 12291-12298.
[Al-Rubeai 1986] Al-Rubeai, M.; Dale, J.W. Purification and characterization of dihydrofolate reductase from Mycobacterium phlei (1986), Biochem. J., 235, 301-303.
[Meek 1985] Meek, T.D.; Garvey, E.P.; Santi, D.V. Purification and characterization of the bifunctional thymidylate synthetase-dihydrofolate reductase from methotrexate-resistant Leishmania tropica (1985), Biochemistry, 24, 678-686.
[Bachmann 1987] Bachmann, B.; Follmann, H. Deoxyribonucleotide biosynthesis in green algae: characterization of thymidylate synthase-dihydrofolate reductase in Scenedesmus obliquus (1987), Arch. Biochem. Biophys., 256, 244-252.
[Toth 1987] Toth, I.; Lazar, G.; Goodman, H.M. Purification and immunochemical charaterization of a dihydrofolate reductase-thymidylate synthase enzyme complex from wild-carrot cells (1987), EMBO J., 6, 1853-1858.
[Jarabak 1971] Jarabak, J.; Bachur, N.R. A soluble dihydrofolate reductase from human placenta: purification and properties (1971), Arch. Biochem. Biophys., 142, 417-425.
[Gupta 1977b] Gupta, S.V.; Greenfield, N.J.; Poe, M.; Makulu, D.R.; Williams, M.N.; Moroson, B.A.; Bertino, J.R. Dihydrofolate reductase from a resistant subline of the L1210 lymphoma. Purification by affinity chromatography and ultraviolet difference spectrophotometric and circular dichroic studies (1977), Biochemistry, 16, 3073-3079.
[Smith 1979b] Smith, S.L.; Patrick, P.; Stone, D.; Phillips, A.W.; Burchall, J.J. Porcine liver dihydrofolate reductase. Purification, properties, and amino acid sequence (1979), J. Biol. Chem., 254, 11475-11484.
[Johnson 1982] Johnson, S.J.; Gupta, S.V.; Stevenson, K.J.; Freisheim, J.H. Purification and characterization of dihydrofolate reductase from Walker 256 carcinosarcoma (1982), Can. J. Biochem., 60, 1132-1142.
[Kaufman 1976] Kaufman, B.T.; Kemerer, V.F. Purification and characterization of beef liver dihydrofolate reductase (1976), Arch. Biochem. Biophys., 172, 289-300.
[Delves 1993] Delves, C.J.; Ballantine, S.P.; Tansik, R.L.; Baccanari, D.P.; Stammers, D.K. Refolding of recombinant Pneumocystis carinii dihydrofolate reductase and characterization of the enzyme (1993), Protein Expr. Purif., 4, 16-23.
[Rao 2000] Rao, K.N. Purification and characterization of dihydrofolate reductase from Lactobacillus leichmannii (2000), Indian J. Biochem. Biophys., 37, 121-129.
[Shaw 1999] Shaw, D.; Odom, J.D.; Dunlap, R.B. High expression and steady-state kinetic characterization of methionine site-directed mutants of Escherichia coli methionyl- and selenomethionyl-dihydrofolate reductase (1999), Biochim. Biophys. Acta, 1429, 401-410.
[Sirawaraporn 1997] Sirawaraporn, W.; Yongkiettrakul, S.; Sirawaraporn, R.; Yuthavong, Y.; Santi, D.V. Plasmodium falciparum: asparagine mutant at residue 108 of dihydrofolate reductase is an optimal antifolate-resistant single mutant (1997), Exp. Parasitol., 87, 245-252.
[Tahar 2001] Tahar, R.; de Pecoulas, P.E.; Basco, L.K.; Chiadmi, M.; Mazabraud, A. Kinetic properties of dihydrofolate reductase from wild-type and mutant Plasmodium vivax expressed in Escherichia coli (2001), Mol. Biochem. Parasitol., 113, 241-249.
[Cella 1993] Cella, R.; Parisi, B. Dihydrofolate reductase and thymidylate synthase in plants: An open problem (1993), Physiol. Plant., 88, 509-521.
[Walker 2000] Walker, V.K.; Tyshenko, M.G.; Kuiper, M.J.; Dargar, R.V.; Yuhas, D.A.; Cruickshank, P.A.; Chaguturu, R. Tobacco budworm dihydrofolate reductase is a promising target for insecticide discovery (2000), Eur. J. Biochem., 267, 394-402.
[Wilquet 1998] Wilquet, V.; Gaspar, J.A.; van de Lande, M.; van de Casteele, M.; Legrain, C.; Meiering, E.M.; Glansdorff, N. Purification and characterization of recombinant Thermotoga maritima dihydrofolate reductase (1998), Eur. J. Biochem., 255, 628-637.
[Chitnumsub 2004] Chitnumsub, P.; Yuvaniyama, J.; Vanichtanankul, J.; Kamchonwongpaisan, S.; Walkinshaw, M.D.; Yuthavong, Y. Characterization, crystallization and preliminary X-ray analysis of bifunctional dihydrofolate reductase-thymidylate synthase from Plasmodium falciparum (2004), Acta Crystallogr. Sect. D, 60, 780-783.
[Maglia 2003] Maglia, G.; Javed, M.H.; Allemann, R.K. Hydride transfer during catalysis by dihydrofolate reductase from Thermotoga maritima (2003), Biochem. J., 374, 529-535.
[White 2004] White, E.L.; Ross, L.J.; Cunningham, A.; Escuyer, V. Cloning, expression, and characterization of Mycobacterium tuberculosis dihydrofolate reductase (2004), FEMS Microbiol. Lett., 232, 101-105.
[Xu 2003] Xu, Y.; Feller, G.; Gerday, C.; Glansdorff, N. Moritella cold-active dihydrofolate reductase: are there natural limits to optimization of catalytic efficiency at low temperature? (2003), J. Bacteriol., 185, 5519-5526.
[Kim 2005] Kim, H.S.; Damo, S.M.; Lee, S.Y.; Wemmer, D.; Klinman, J.P. Structure and hydride transfer mechanism of a moderate thermophilic dihydrofolate reductase from Bacillus stearothermophilus and comparison to its mesophilic and hyperthermophilic homologues (2005), Biochemistry, 44, 11428-11439.
[Redecke 2007] Redecke, L.; Brehm, M.A.; Bredehorst, R. Cloning and characterization of dihydrofolate reductase from a facultative alkaliphilic and halotolerant bacillus strain (2007), Extremophiles, 11, 75-83.
[Kongsaeree 2005] Kongsaeree, P.; Khongsuk, P.; Leartsakulpanich, U.; Chitnumsub, P.; Tarnchompoo, B.; Walkinshaw, M.D.; Yuthavong, Y. Crystal structure of dihydrofolate reductase from Plasmodium vivax: pyrimethamine displacement linked with mutation-induced resistance (2005), Proc. Natl. Acad. Sci. USA, 102, 13046-13051.
[Japrung 2005] Japrung, D.; Chusacultanachai, S.; Yuvaniyama, J.; Wilairat, P.; Yuthavong, Y. A simple dual selection for functionally active mutants of Plasmodium falciparum dihydrofolate reductase with improved solubility (2005), Protein Eng. Des. Sel., 18, 457-464.
[Tahar 2007] Tahar, R.; Basco, L.K. Molecular epidemiology of malaria in Cameroon. XXVII. Clinical and parasitological response to sulfadoxine-pyrimethamine treatment and Plasmodium falciparum dihydrofolate reductase and dihydropteroate synthase alleles in Cameroonian children (2007), Acta Trop., 103, 81-89.
[Maguire 2008] Maguire, M.; Nield, P.C.; Devling, T.; Jenkins, R.E.; Park, B.K.; Polanski, R.; Vlatkovic, N.; Boyd, M.T. MDM2 regulates dihydrofolate reductase activity through monoubiquitination (2008), Cancer Res., 68, 3232-3242.
[Anderson 2007] Anderson, D.D.; Woeller, C.F.; Stover, P.J. Small ubiquitin-like modifier-1 (SUMO-1) modification of thymidylate synthase and dihydrofolate reductase (2007), Clin. Chem. Lab. Med., 45, 1760-1763.
[Boeck 2007] Boeck, R.A.; Soulages, J.L.; Barrow, W.W. Substrate and inhibitor specificity of Mycobacterium avium dihydrofolate reductase (2007), FEBS J., 274, 3286-3298.
[Kamchonwongpaisan 2007] Kamchonwongpaisan, S.; Vanichtanankul, J.; Taweechai, S.; Chitnumsub, P.; Yuthavong, Y. The role of tryptophan-48 in catalysis and binding of inhibitors of Plasmodium falciparum dihydrofolate reductase (2007), Int. J. Parasitol., 37, 787-793.
[Chopra 2008] Chopra, S.; Dooling, R.M.; Horner, C.G.; Howell, E.E. A balancing act between net uptake of water during dihydrofolate binding and net release of water upon NADPH binding in R67 dihydrofolate reductase (2008), J. Biol. Chem., 283, 4690-4698.
[Fossati 2008] Fossati, E.; Volpato, J.P.; Poulin, L.; Guerrero, V.; Dugas, D.A.; Pelletier, J.N. 2-tier bacterial and in vitro selection of active and methotrexate-resistant variants of human dihydrofolate reductase (2008), J. Biomol. Screen., 13, 504-514.
[Aboge 2008] Aboge, G.O.; Jia, H.; Terkawi, M.A.; Goo, Y.K.; Nishikawa, Y.; Sunaga, F.; Namikawa, K.; Tsuji, N.; Igarashi, I.; Suzuki, H.; Fujisaki, K.; Xuan, X. Cloning, expression and characterization of Babesia gibsoni dihydrofolate reductase-thymidylate synthase: inhibitory effect of antifolates on its catalytic activity and the parasite proliferation (2008), Antimicrob. Agents Chemother., 52, 4072-4080.
[Adane 2009] Adane, L.; Patel, D.S.; Bharatam, P.V. Shape- and chemical feature-based 3D-pharmacophore model generation and virtual screening: identification of potential leads for P. falciparum DHFR enzyme inhibition (2009), Chem. Biol. Drug Des., 75, 115-126.
[Adane 2008] Adane, L.; Bharatam, P.V. Modelling and informatics in the analysis of P. falciparum DHFR enzyme inhibitors (2008), Curr. Med. Chem., 15, 1552-1569.
[Beierlein 2008] Beierlein, J.M.; Frey, K.M.; Bolstad, D.B.; Pelphrey, P.M.; Joska, T.M.; Smith, A.E.; Priestley, N.D.; Wright, D.L.; Anderson, A.C. Synthetic and crystallographic studies of a new inhibitor series targeting Bacillus anthracis dihydrofolate reductase (2008), J. Med. Chem., 51, 7532-7540.
[Heaslet 2009] Heaslet, H.; Harris, M.; Fahnoe, K.; Sarver, R.; Putz, H.; Chang, J.; Subramanyam, C.; Barreiro, G.; Miller, J. Structural comparison of chromosomal and exogenous dihydrofolate reductase from Staphylococcus aureus in complex with the potent inhibitor trimethoprim (2009), Proteins, 76, 706-717.
[Vanichtanankul 2011] Vanichtanankul, J.; Taweechai, S.; Yuvaniyama, J.; Vilaivan, T.; Chitnumsub, P.; Kamchonwongpaisan, S.; Yuthavong, Y. Trypanosomal dihydrofolate reductase reveals natural antifolate resistance (2011), ACS Chem. Biol., 6, 905-911.
[Kamath 2010] Kamath, G.; Howell, E.; Agarwal, P. The tail wagging the dog: Insights into catalysis in R67 dihydrofolate reductase (2010), Biochemistry, 49, 9078-9088.
[Stojkovic 2012] Stojkovic, V.; Perissinotti, L.L.; Willmer, D.; Benkovic, S.J.; Kohen, A. Effects of the donor-acceptor distance and dynamics on hydride tunneling in the dihydrofolate reductase catalyzed reaction (2012), J. Am. Chem. Soc., 134, 1738-1745.
[Beierlein 2010] Beierlein, J.M.; Karri, N.G.; Anderson, A.C. Targeted mutations of Bacillus anthracis dihydrofolate reductase condense complex structure-activity relationships (2010), J. Med. Chem., 53, 7327-7336.
[Wang 2012] Wang, W.; Gao, J.; Wang, J.; Liu, C.; Meng, Y. Cloning, expression and enzymatic properties analysis of dihydrofolate reductase gene from the silkworm, Bombyx mori (2012), Mol. Biol. Rep., 39, 10285-10291.
[Serrao 2017] Serrao, V.; Romanello, L.; Cassago, A.; de Souza, J.; Cheleski, J.; DeMarco, R.; Brandao-Neto, J.; Pereira, H. Structure and kinetics assays of recombinant Schistosoma mansoni dihydrofolate reductase (2017), Acta Trop., 170, 190-196 .
[Cody 2013] Cody, V.; Pace, J.; Queener, S.; Adair, O.; Gangjee, A. Kinetic and structural analysis for potent antifolate inhibition of Pneumocystis jirovecii, Pneumocystis carinii, and human dihydrofolate reductases and their active-site variants (2013), Antimicrob. Agents Chemother., 57, 2669-2677 .
[Sharma 2013] Sharma, H.; Landau, M.; Vargo, M.; Spasov, K.; Anderson, K. First three-dimensional structure of Toxoplasma gondii thymidylate synthase-dihydrofolate reductase Insights for catalysis, interdomain interactions, and substrate channeling (2013), Biochemistry, 52, 7305-7317 .
[Osorio 2013] Osorio, E.; Aguilera, C.; Naranjo, N.; Mari­n, M.; Muskus, C. Biochemical characterization of the bifunctional enzyme dihydrofolate reductase-thymidylate synthase from Leishmania (Viannia) and its evaluation as a drug target (2013), Biomedica, 33, 393-401 .
[Hughes 2015] Hughes, L.; Carton, R.; Minguzzi, S.; McEntee, G.; Deinum, E.E.; OConnell, M.J.; Parle-McDermott, A. An active second dihydrofolate reductase enzyme is not a feature of rat and mouse, but they do have activity in their mitochondria (2015), FEBS Lett., 589, 1855-1862 .
[Gibson 2016] Gibson, M.W.; Dewar, S.; Ong, H.B.; Sienkiewicz, N.; Fairlamb, A.H. Trypanosoma brucei DHFR-TS revisited characterisation of a bifunctional and highly unstable recombinant dihydrofolate reductase-thymidylate synthase (2016), PLoS Negl. Trop. Dis., 10, e0004714 .
[Liu 2014] Liu, C.T.; Francis, K.; Layfield, J.P.; Huang, X.; Hammes-Schiffer, S.; Kohen, A.; Benkovic, S.J. Escherichia coli dihydrofolate reductase catalyzed proton and hydride transfers temporal order and the roles of Asp27 and Tyr100 (2014), Proc. Natl. Acad. Sci. USA, 111, 18231-18236 .
[Perez-Abraham 2016] Perez-Abraham, R.; Sanchez, K.; Alfonso, M.; Gubler, U.; Siekierka, J.; Goodey, N. Expression, purification and enzymatic characterization of Brugia malayi dihydrofolate reductase (2016), Protein Expr. Purif., 128, 81-85 .
[Wang 2016] Wang, N.; McCammon, J.A. Substrate channeling between the human dihydrofolate reductase and thymidylate synthase (2016), Protein Sci., 25, 79-86 .
[Loveridge 2009] Loveridge, E.; Rodriguez, R.; Swanwick, R.; Allemann, R. Effect of dimerization on the stability and catalytic activity of dihydrofolate reductase from the hyperthermophile Thermotoga maritima (2009), Biochemistry, 48, 5922-5933 .
[Guo 2013] Guo, J.; Loveridge, E.J.; Luk, L.Y.; Allemann, R.K. Effect of dimerization on dihydrofolate reductase catalysis (2013), Biochemistry, 52, 3881-3887 .
[Dams 2000] Dams, T.; Auerbach, G.; Bader, G.; Jacob, U.; Ploom, T.; Huber, R.; Jaenicke, R. The crystal structure of dihydrofolate reductase from Thermotoga maritima Molecular features of thermostability (2000), J. Mol. Biol., 297, 659-672 .
[Sah 2018] Sah, S.; Shah, R.; Govindan, A.; Varada, R.; Rex, K.; Varshney, U. Utilisation of 10-formyldihydrofolate as substrate by dihydrofolate reductase (DHFR) and 5-aminoimidazole-4-carboxamide ribonucleotide (AICAR) tranformylase/IMP cyclohydrolase (PurH) in Escherichia coli (2018), Microbiology, 164, 982-991 .
[Labine 2020] Labine, M.; DePledge, L.; Feirer, N.; Greenwich, J.; Fuqua, C.; Allen, K. Enzymatic and mutational analysis of the PruA pteridine reductase required for pterin-dependent control of biofilm formation in Agrobacterium tumefaciens (2020), J. Bacteriol., 202, e00098-20 .
[Ittarat 2018] Ittarat, W.; Pornthanakasem, W.; Mungthin, M.; Suwandittakul, N.; Leelayoova, S.; Tarnchompoo, B.; Yuthavong, Y.; Kongkasuriyachai, D.; Leartsakulpanich, U. Characterization of Plasmodium knowlesi dihydrofolate reductase-thymidylate synthase and sensitivity to antifolates (2018), Parasitol. Int., 67, 787-792 .